CBARP (Homo sapiens): relations recorded in Comparative Toxicogenomics Database
Pathway Commons computed the links between genes from records about chemicals. Many just mean that two genes share a chemical or a treatment in the cited papers.

CBARP has its expression controlled by INS [PMID 28628672].
CBARP is affected by 17beta-estradiol [PMID 31614463]; 3-isobutyl-1-methyl-7H-xanthine [PMID 28628672]; FR900359 [PMID 37730182]; Licochalcone B [PMID 33647349]; N(alpha)-methyl-L-tryptophan [PMID 31054353]; O-methyleugenol [PMID 32234424]; Resveratrol [PMID 23557933]; benzo[a]pyrene [PMID 27901495]; bisphenol A [PMID 28628672]; cadmium atom [PMID 35301059]; caffeine [PMID 35688186]; cisplatin [PMID 27392435]; coumarin [PMID 35688186]; cyclosporin A [PMID 27989131]; dexamethasone [PMID 28628672]; dicrotophos [PMID 28302478]; indometacin [PMID 28628672]; perfluorooctanoic acid [PMID 37738295]; sunitinib [PMID 31533062]; urethane [PMID 28818685]; valproic acid [PMID 29154799].